MIR7108 (Homo sapiens): relations recorded in Comparative Toxicogenomics Database

MIR7108 is affected by chromium(6+) [PMID 35101437]; progesterone [PMID 30328349]; sodium arsenite [PMID 34032870]; toluene [PMID 28245982].